superpathway of penicillin, cephalosporin and cephamycin biosynthesis (MetaCyc pathway)

11 reactions in ModelSEED biochemistry, ordered through shared intermediates.

1. CoA + Cephalosporin C <=> Acetyl-CoA + Deacetylcephalosporin C
  acetyl-CoA:deacetylcephalosporin-C O-acetyltransferase, rxn02198; EC 2.3.1.175; dG'0 -0.1 +/- 0.6 kcal/mol (eQuilibrator)
2. Carbamoylphosphate + Deacetylcephalosporin C => Phosphate + O-Carbamoyl-deacetylcephalosporin C
  R05230, rxn03545; EC 2.1.3.7
3. H2O + O-Carbamoyl-deacetylcephalosporin C <=> 2 H+ + 7a-Hydroxy-o-carbamoyl-deacetylcephalosporin C
  RXN-8811.c, rxn25167; dG'0 -1.3 +/- 0.5 kcal/mol (eQuilibrator)
4. S-Adenosyl-L-methionine + 7a-Hydroxy-o-carbamoyl-deacetylcephalosporin C <=> S-Adenosyl-homocysteine + H+ + Cephamycin C
  R05303, rxn03615
5. Isopenicillin N <=> Penicillin N
  R04147, rxn02896; EC 5.1.1.17; dG'0 0.0 +/- 0.0 kcal/mol (eQuilibrator)
6. O2 + 2-Oxoglutarate + Penicillin N => H2O + CO2 + Succinate + DAOC
  penicillin-N,2-oxoglutarate:oxygen oxidoreductase (ring-expanding), rxn03613; EC 1.14.20.1
7. O2 + 2-Oxoglutarate + DAOC => CO2 + Succinate + Deacetylcephalosporin C
  R05229, rxn03544; EC 1.14.11.26
8. H2O + 3 ATP + L-Cysteine + L-Valine + L-2-Aminoadipate => 3 PPi + 3 AMP + 3 H+ + ACV
  L-2-aminohexanedioate:L-cysteine:L-valine ligase (AMP-forming, valine-inverting), rxn03326; EC 6.3.2.26
9. O2 + ACV => 2 H2O + Isopenicillin N
  R04872, rxn03327; EC 1.21.3.1
10. H2O + Octanoyl-CoA + Isopenicillin N <=> CoA + H+ + L-2-Aminoadipate + Penicillin K
  RXN-8809.c, rxn25166; EC 2.3.1.164; dG'0 -6.7 +/- 1.5 kcal/mol (dGPredictor)
11. H2O + O-Carbamoyl-deacetylcephalosporin C + Acceptor <=> 7a-Hydroxy-o-carbamoyl-deacetylcephalosporin C + Donor-H2
  unnamed reaction, rxn47490

Classes: Antibiotic Biosynthesis; Secondary Metabolite Biosynthesis

Contains: cephalosporin C biosynthesis; cephamycin C biosynthesis; deacetylcephalosporin C biosynthesis; isopenicillin N biosynthesis; penicillin K biosynthesis